Reaction: N2-citryl-N6-acetyl-N6-hydroxy-L-lysine:N6-acetyl-N6-hydroxy-L-lysine ligase (AMP-forming)
KEGG reaction R10091

[Equation]
N2-Citryl-N6-acetyl-N6-hydroxy-L-lysine + N6-Acetyl-N6-hydroxy-L-lysine + ATP <=> Aerobactin + AMP + Diphosphate

[Compounds]
* ATP (C00002, C10H16N5O13P3)
* Diphosphate (C00013, H4P2O7)
* AMP (C00020, C10H14N5O7P)
* N6-Acetyl-N6-hydroxy-L-lysine (C03955, C8H16N2O4)
* Aerobactin (C05554, C22H36N4O13)
* N2-Citryl-N6-acetyl-N6-hydroxy-L-lysine (C20333, C14H22N2O10)

[Substrate-product pairs]
* N6-Acetyl-N6-hydroxy-L-lysine / Aerobactin (RC00064)
* Aerobactin / N2-Citryl-N6-acetyl-N6-hydroxy-L-lysine (RC00090)

[Pathways]
* Biosynthesis of various siderophores (map00975)
* Metabolic pathways (map01100)
* Biosynthesis of secondary metabolites (map01110)
* Microbial metabolism in diverse environments (map01120)

[Modules]
* Aerobactin biosynthesis, lysine => aerobactin (M00918)

[Enzymes]
* aerobactin synthase (EC 6.3.2.39)

[Orthologs]
* aerobactin synthase (iucC, K03895)

[Cross-references]
* RHEA: 32170
